One subsystem of iLJ478, a genome-scale metabolic model of Thermotoga maritima MSB8: 4 reactions and 3 genes.

- L-Alanine <-> D-Alanine in the cytosol. Alanine racemase (EC 5.1.1.1), no gene assigned.
- L-Alanine + Oxaloacetate <-> L-Aspartate + Pyruvate in the cytosol. E L-alanine-alpha-keto acid aminotransferase (EC 2.6.1.12), encoded by TM1400.
- L-Aspartate + H+ -> Beta-Alanine + CO2 in the cytosol. Aspartate 1-decarboxylase (EC 4.1.1.15, 4.1.1.11), encoded by TM0939.
- L-Aspartate <-> Fumarate + Ammonium in the cytosol. L-aspartase (EC 4.3.1.1), encoded by aspA.

Genes: TM0939, TM1400, aspA

Subsystem: Alanine and Aspartate Metabolism